EHMT2 (euchromatic histone-lysine N-methyltransferase 2)
Signalling relations curated in SPIKE. Organism: Homo sapiens.

- Upstream: ATR regulates (effect not stated) EHMT2 by phosphorylation. Stokes et al (Comb Lab) [Stokes 2007, PMID 18077418]
- Upstream: ATM regulates (effect not stated) EHMT2 by phosphorylation [Matsuoka 2007, PMID 17525332]
- Downstream: EHMT2 inhibits (-) H3 by methylation, acting on H3C7 [Chen 2009, PMID 19690169]
- Downstream: EHMT2 activates (+) DNMT3B by physical interaction [Cedar 2009, PMID 19308066]
- Downstream: EHMT2 activates (+) DNMT3A by physical interaction [Cedar 2009, PMID 19308066]
- Interacts with: PLPP7 (Y2H) [PMID 16189514]; THAP7 (IP) [PMID 16189514]; DNMT3B [PMID 19308066]; GRB2 [PMID 17474147]; H3-3B (IP) [PMID 16189514]; H3-3A (Y2H) [PMID 16189514, 17145710]; CCDC33 (Y2H) [PMID 16189514, 17145710]; RERE [PMID 18451879]; NAA10 (IP) [PMID 16189514]; KLF12 (IP) [PMID 16189514]; ZNF200 (Y2H) [PMID 17584299]; LIMS1 (IP) [PMID 16189514]; E4F1 (IP) [PMID 16189514]; ZNHIT6 (Y2H) [PMID 16189514]; LMO2 (IP) [PMID 16189514]; LNX1 (IP) [PMID 16189514, 16713569]; DNMT3A [PMID 19308066]; XAGE2 (IP) [PMID 16189514]; NCK1 [PMID 17474147]; PLOD3 (IP) [PMID 16189514]; KLF6 (IP) [PMID 16189514]; HGS (IP) [PMID 16189514, 16713569]